Moxifloxacin hydrochloride (JAN/USP)
KEGG drug D00874
Also called: Avelox (TN); Vigamox (TN)

[Properties]
* Formula: C21H24FN3O4. HCl
* Exact mass: 437.1518
* Mol weight: 437.89

[Efficacy]
* Antibacterial, Nucleic acid biosynthesis inhibitor

[Diseases]
* Plague
* Bacterial conjunctivitis

[Targets]
* DNA gyrase
* topoisomerase IV

[Class]
* Antibacterial
* DG01550  Quinolone
* DG01549  Fluoroquinolone

[Products]
* MOXIFLOXACIN (A-S Medication Solutions), MOXIFLOXACIN (Advanced Rx Pharmacy of Tennessee), MOXIFLOXACIN (Aurobindo Pharma Limited), MOXIFLOXACIN (Bryant Ranch Prepack), MOXIFLOXACIN (Camber Pharmaceuticals), MOXIFLOXACIN (Direct Rx), MOXIFLOXACIN (Dr. Reddy's Laboratories Limited), MOXIFLOXACIN (Lupin Pharmaceuticals), MOXIFLOXACIN (Lupin Pharmaceuticals), MOXIFLOXACIN (Macleods Pharmaceuticals Limited), MOXIFLOXACIN (NorthStar Rx LLC), MOXIFLOXACIN (PD-Rx Pharmaceuticals), MOXIFLOXACIN (Proficient Rx LP), MOXIFLOXACIN (Redpharm Drug), MOXIFLOXACIN (Solaris Pharma Corporation), MOXIFLOXACIN HYDROCHLORIDE (A-S Medication Solutions), MOXIFLOXACIN HYDROCHLORIDE (A-S Medication Solutions), MOXIFLOXACIN HYDROCHLORIDE (A-S Medication Solutions), MOXIFLOXACIN HYDROCHLORIDE (American Health Packaging), MOXIFLOXACIN HYDROCHLORIDE (Asclemed USA), MOXIFLOXACIN HYDROCHLORIDE (Aurobindo Pharma Limited), MOXIFLOXACIN HYDROCHLORIDE (AvPAK), MOXIFLOXACIN HYDROCHLORIDE (Bryant Ranch Prepack), MOXIFLOXACIN HYDROCHLORIDE (Bryant Ranch Prepack), MOXIFLOXACIN HYDROCHLORIDE (Major Pharmaceuticals), MOXIFLOXACIN HYDROCHLORIDE (Mylan Institutional LLC), MOXIFLOXACIN HYDROCHLORIDE (PD-Rx Pharmaceuticals), MOXIFLOXACIN HYDROCHLORIDE (PD-Rx Pharmaceuticals), MOXIFLOXACIN HYDROCHLORIDE (PD-Rx Pharmaceuticals), MOXIFLOXACIN HYDROCHLORIDE (REMEDYREPACK), MOXIFLOXACIN HYDROCHLORIDE (Rising Pharma Holdings), MOXIFLOXACIN HYDROCHLORIDE (Somerset Therapeutics), MOXIFLOXACIN HYDROCHLORIDE (Upsher-Smith Laboratories), MOXIFLOXACIN HYDROCHLORIDE TABLETS, 400 MG (Novadoz Pharmaceuticals LLC), MOXIFLOXACIN HYDROCHLORIDE TABLETS, 400 MG (PD-Rx Pharmaceuticals), MOXIFLOXACIN HYDROCHLORIDE TABLETS, 400 MG (REMEDYREPACK), MOXIFLOXACIN OPHTHALMIC (A-S Medication Solutions), MOXIFLOXACIN OPHTHALMIC SOLUTION (A-S Medication Solutions), MOXIFLOXACIN OPHTHALMIC SOLUTION (Alembic Pharmaceuticals Limited), MOXIFLOXACIN OPHTHALMIC SOLUTION (Alembic Pharmaceuticals), MOXIFLOXACIN OPHTHALMIC SOLUTION (Fosun Pharma USA), MOXIFLOXACIN OPHTHALMIC SOLUTION (Gland Pharma Limited), MOXIFLOXACIN OPHTHALMIC SOLUTION (Lifestar Pharma LLC), MOXIFLOXACIN OPHTHALMIC SOLUTION (Redpharm Drug), MOXIFLOXACIN OPHTHALMIC SOLUTION (Sandoz)

[Classification]
* Anatomical Therapeutic Chemical (ATC) classification > J ANTIINFECTIVES FOR SYSTEMIC USE > J01 ANTIBACTERIALS FOR SYSTEMIC USE > J01M QUINOLONE ANTIBACTERIALS > J01MA Fluoroquinolones > J01MA14 Moxifloxacin
* Anatomical Therapeutic Chemical (ATC) classification > S SENSORY ORGANS > S01 OPHTHALMOLOGICALS > S01A ANTIINFECTIVES > S01AE Fluoroquinolones > S01AE07 Moxifloxacin
* USP drug classification > Antibacterials > Quinolones > Moxifloxacin
* USP drug classification > Ophthalmic Agents > Ophthalmic Anti-Infectives > Antibacterials, Ophthalmic > Moxifloxacin
* Therapeutic category of drugs in Japan > 1  Agents affecting nervous system and sensory organs > 13  Agents affecting sensory organs > 131  Ophthalmic agents > 1319  Others
* Therapeutic category of drugs in Japan > 6  Agents against pathologic organisms and parasites > 62  Chemotherapeutics > 624  Synthetic antibacterials > 6241  Pyridonecarboxylic acids
* Drug groups > Antibacterial > DG01550  Quinolone > DG01549  Fluoroquinolone > DG00626  Moxifloxacin
* Drug classes > Antibacterial > DG01549  Fluoroquinolone
* Antimicrobials > Antibacterials > Nucleic acid synthesis inhibitor > Fluoroquinolone
* New drug approvals in the USA [br08319.html] > New molecular entities and new therapeutic biological products
* New drug approvals in Japan [br08318.html] > Drugs with new active ingredients
* New drug approvals in the USA, Europe and Japan [br08328.html] > Approval dates by FDA, EMA and PMDA

[Comment]
* Same as: C08054
* Therapeutic category: 1319 6241
* ATC code: J01MA14 S01AE07
* Chemical structure group: DG00626
* Product (DG00626): D00874<JP/US> D11618<US>

[Cross-references]
* CAS: 186826-86-8
* PubChem: 7847939
* ChEBI: 7008
* LigandBox: D00874
* NIKKAJI: J785.620B
